very-long-chain ceramide synthase
KEGG ortholog K28194
Symbol: LOH1_3
EC: 2.3.1.297

[Reactions catalysed]
* Acyl-CoA + Sphingosine <=> CoA + N-Acylsphingosine (R01496)
* Acyl-CoA + Sphinganine <=> CoA + Dihydroceramide (R06517)

[Pathways]
* Sphingolipid metabolism (map00600)
* Metabolic pathways (map01100)

[Modules]
* Ceramide biosynthesis (M00094)
* Sphingosine biosynthesis (M00099)

[Genes in model organisms]
* Arabidopsis thaliana (thale cress): LAG13, AT1G26200, LAG1
* Oryza sativa japonica (Japanese rice): 4329785, 4330600, 9268169
